Vitamin D metabolism in Homo sapiens
Subsystem of Swainston2016 - Reconstruction of human metabolic network (Recon 2.2) (BioModels MODEL1603150001), a genome-scale metabolic model of Homo sapiens. It holds 29 reactions and 3 genes.

1. Previtamin D3 formation
   cholesta-5,7-dien-3beta-ol <-> Previtamin D3  (cytoplasm)
   Evidence: PMID 6281884
   Note: This reaction takes place in skin and needs UV 290-305. based on Vitamins, G.F.M. Ball,2004, Blackwell publishing, 1st ed (book) pg.194 IT

2. Lumisterol 3 formation
   Previtamin D3 <-> Lumisterol 3  (cytoplasm)
   Evidence: PMID 6281884
   Note: This reaction takes place in skin and needs UV 290-305. based on Vitamins, G.F.M. Ball,2004, Blackwell publishing, 1st ed (book) pg.194 IT

3. Tachysterol 3 formation
   Previtamin D3 <-> Tachysterol 3  (cytoplasm)
   Evidence: PMID 6281884
   Note: This reaction takes place in skin and needs UV 290-305. based on Vitamins, G.F.M. Ball,2004, Blackwell publishing, 1st ed (book) pg.194 IT

4. Vitamin D3 formation
   Previtamin D3 <-> calciol  (cytoplasm)
   Evidence: PMID 8392061
   Note: This reaction takes place in skin and needs body temperature based on Vitamins, G.F.M. Ball,2004, Blackwell publishing, 1st ed (book) pg.194 IT

5. RE1303
   dioxygen + H+ + NADPH(4-) + calciol -> H2O + calcidiol + NADP(3-)  (cytoplasm)
   Evidence: PMID 7937829

6. RE1308
   dioxygen + H+ + calcidiol + NADPH(4-) -> H2O + NADP(3-) + (23S)-23,25-dihydroxycalciol  (cytoplasm)
   Evidence: PMID 11012668

7. RE1309
   dioxygen + H+ + NADH(2-) + (23S)-23,25-dihydroxycalciol -> H2O + NAD(1-) + (23S)-23,25,26-trihydroxycalciol  (cytoplasm)
   Evidence: PMID 11012668

8. RE1310
   dioxygen + (23S)-23,25,26-trihydroxycalciol -> hydrogen peroxide + 25-hydroxyvitamin D3-26,23-lactol  (cytoplasm)
   Evidence: PMID 11012668

9. RE1311
   dioxygen + 25-hydroxyvitamin D3-26,23-lactol -> hydrogen peroxide + 25-hydroxyvitamin D3-26,23-lactone  (cytoplasm)
   Evidence: PMID 11012668

10. RE2240, EC 1.14.13.126
   dioxygen + H+ + calcidiol + NADPH(4-) -> H2O + (24R)-24,25-dihydroxycalciol + NADP(3-)  (cytoplasm)
   Evidence: PMID 12466393, 12485911

11. 1-alpha hydroxylation of 25-hydroxy vitamin D
   dioxygen + H+ + calcidiol + NADPH(4-) -> H2O + NADP(3-) + calcitriol  (cytoplasm)
   Genes: CYP27B1
   Evidence: PMID 19667168, 14585316, 15208365
   Note: intestine has been shown to be aonther extra renal site for Vit D production. Vit D has potential to check malignancies in the caco-2 cells. 25-hydroxy D3 can also undergo oxidation to produce 1,23 di-hydroxyD3. subcellular localization is mentioned as both mitochondrial and cytosolic. 1,25-dihydroxy-vitamin D helps in maintaining normal epithemium, proliferation and growth and prevents colon cancer (PMID: 19667168, PMID: 14585316).

12. Vitamin D-25-hydroxylase (D2)
   H+ + NADPH(4-) + dioxygen + vitamin D2 -> H2O + NADP(3-) + 25-Hydroxyvitamin D2  (mitochondrion)
   Genes: CYP27A1
   Evidence: PMID 7690968
   Note: based on Vitamins, G.F.M. Ball,2004, Blackwell publishing, 1st ed (book) pg.196 IT

13. 24R-Vitamin D-25-hydroxylase (D2)
   H+ + NADPH(4-) + dioxygen + 25-Hydroxyvitamin D2 -> 24R,25-Dihyoxyvitamin D2 + H2O + NADP(3-)  (mitochondrion)
   Genes: CYP24A1
   Evidence: PMID 15358094, 8266831
   Note: based on Vitamins, G.F.M. Ball,2004, Blackwell publishing, 1st ed (book) pg.196 IT

14. 1-alpha-Vitamin D-24,25-hydroxylase (D2)
   24R,25-Dihyoxyvitamin D2 + H+ + NADPH(4-) + dioxygen -> 1-alpha,24R,25-Trihydroxyvitamin D2 + H2O + NADP(3-)  (mitochondrion)
   Evidence: PMID 6974773

15. 1-alpha-Vitamin D-25-hydroxylase (D2)
   H+ + NADPH(4-) + dioxygen + 25-Hydroxyvitamin D2 -> H2O + NADP(3-) + 1-alpha,25-Dihydroxyvitamin D2  (mitochondrion)
   Genes: CYP27B1
   Evidence: PMID 14671156, 9333115
   Note: based on Vitamins, G.F.M. Ball,2004, Blackwell publishing, 1st ed (book) pg.196 IT

16. 1-alpha,24R,25-Vitamin D-hydroxylase (D2)
   H+ + NADPH(4-) + dioxygen + 1-alpha,25-Dihydroxyvitamin D2 -> 1-alpha,24R,25-Trihydroxyvitamin D2 + H2O + NADP(3-)  (mitochondrion)
   Evidence: PMID 6974773

17. Vitamin D-25-hydroxylase (D3), EC 1.14.13.159
   H+ + NADPH(4-) + dioxygen + calciol -> H2O + NADP(3-) + calcidiol  (mitochondrion)
   Genes: CYP27A1
   Evidence: PMID 7690968
   Note: based on Vitamins, G.F.M. Ball,2004, Blackwell publishing, 1st ed (book) pg.196 IT; RE1303M

18. 24R-Vitamin D-25-hydroxylase (D3), EC 1.14.13.126
   H+ + NADPH(4-) + dioxygen + calcidiol -> H2O + NADP(3-) + (24R)-24,25-dihydroxycalciol  (mitochondrion)
   Genes: CYP24A1
   Evidence: PMID 15358094, 8266831
   Note: based on Vitamins, G.F.M. Ball,2004, Blackwell publishing, 1st ed (book) pg.196 IT; RE2240M

19. 1-alpha-Vitamin D-24,25-hydroxylase (D3)
   H+ + NADPH(4-) + dioxygen + (24R)-24,25-dihydroxycalciol -> H2O + NADP(3-) + calcitetrol  (mitochondrion)
   Evidence: PMID 15574355

20. RE1309
   H+ + dioxygen + (24R)-24,25-dihydroxycalciol + NADH(2-) -> H2O + NAD(1-) + (23S)-23,25,26-trihydroxycalciol  (mitochondrion)
   Genes: CYP24A1
   Evidence: PMID 11012668

21. RE1310
   dioxygen + (23S)-23,25,26-trihydroxycalciol -> hydrogen peroxide + 25-hydroxyvitamin D3-26,23-lactol  (mitochondrion)
   Genes: CYP24A1
   Evidence: PMID 11012668

22. RE1311
   dioxygen + 25-hydroxyvitamin D3-26,23-lactol -> hydrogen peroxide + 25-hydroxyvitamin D3-26,23-lactone  (mitochondrion)
   Genes: CYP24A1
   Evidence: PMID 11012668

23. 1-alpha-Vitamin D-25-hydroxylase (D3)
   H+ + NADPH(4-) + dioxygen + calcidiol -> H2O + NADP(3-) + calcitriol  (mitochondrion)
   Genes: CYP27B1
   Evidence: PMID 14671156, 9333115
   Note: based on Vitamins, G.F.M. Ball,2004, Blackwell publishing, 1st ed (book) pg.196 IT

24. 1-alpha,24R,25-Vitamin D-hydroxylase (D3)
   H+ + NADPH(4-) + dioxygen + calcitriol -> H2O + NADP(3-) + calcitetrol  (mitochondrion)
   Evidence: PMID 15574355

25. RE1308
   H+ + NADPH(4-) + dioxygen + calcidiol -> H2O + NADP(3-) + (23S)-23,25-dihydroxycalciol  (mitochondrion)
   Genes: CYP24A1
   Evidence: PMID 11012668

26. RE2975
   dioxygen + H+ + NADPH(4-) + (1S)-1,25-dihydroxy-24-oxocalciol -> H2O + NADP(3-) + (1S)-1,23,25-trihydroxy-24-oxocalciol  (cytoplasm)
   Evidence: PMID 11012668

27. RE2975
   H+ + NADPH(4-) + dioxygen + (1S)-1,25-dihydroxy-24-oxocalciol -> H2O + NADP(3-) + (1S)-1,23,25-trihydroxy-24-oxocalciol  (mitochondrion)
   Genes: CYP24A1
   Evidence: PMID 11012668

28. RE3144
   dioxygen + NADPH(4-) + 24,25,26,27-tetranor-23-oxo-hydroxyvitamin D3 -> H2O + NADP(3-) + 1alpha-hydroxy-23-carboxy-24,25,26,27-tetranorvitamin D3  (cytoplasm)
   Evidence: PMID 11012668

29. RE3144
   NADPH(4-) + dioxygen + 24,25,26,27-tetranor-23-oxo-hydroxyvitamin D3 -> H2O + NADP(3-) + 1alpha-hydroxy-23-carboxy-24,25,26,27-tetranorvitamin D3  (mitochondrion)
   Genes: CYP24A1
   Evidence: PMID 11012668

Genes: CYP24A1, CYP27B1, CYP27A1